Pathway figure: (Rspo)s in canonical Wnt signaling pathway and the general architecture of (Rspo)s
Paper: Computational Biophysical, Biochemical, and Evolutionary Signature of Human R-Spondin Family Proteins, the Member of Canonical Wnt/β-Catenin Signaling Pathway. Ashish Ranjan Sharma, et al. Biomed Res Int. 2014;2014:974316. PMC4172882, F1
Automatic matches of the figure's words to Homo sapiens gene names (unchecked): CTNNB1, TEF, CR2
Automatic matches of the figure's words to Mus musculus gene names (unchecked): lgr, Ctnnb1, Tef, Sig, Cr2, cri, Br

Caption: The role of (Rspo)s in canonical Wnt signaling pathway and the general architecture of (Rspo)s. (a) Schematic diagram of Wnt and R-spondin signaling models. In absence of Wnt ligand, constitutively synthesized cytoplasmic β-catenin is destroyed by the β-catenin destruction complex causing no β-catenin complex formation with T-cell transcription factor (Tcf)/Lef transcription factors for an active transcriptional response. Canonical Wnt signaling is instigated by the binding of Wnt ligands to the frizzled/LRP receptor complex which in turn deactivates the β-catenin destruction complex increasing its concentration in cytoplasm. The Wnt-frizzled/LRP complex-induced cytoplasmic buildup of β-catenin leads to its import into the nucleus and binding to (Tcf)/Lef transcription factors initiating transcription of Wnt targeted genes. (Rspo)s also act in similar manner but induce this unique property of enhancing Wnt activity by binding to recently discovered seven transmembrane G protein coupled receptors, Lgr (4, 5, and 6). (b) Schematic diagram shows the general domain architecture of human (Rspo)s. The architecture shows (i) signal peptide at N terminal end, (ii) two cysteine-rich furin-like repeats/domains, (iii) a single thrombospondin domain, and (iv) a basic amino-acid-rich domain at C-terminal basic region.
